Organism: Arabidopsis thaliana
Source: PlantGSEA

Genes (32):
- ACD6 (ankyrin repeat family protein)
- AHP1 (histidine-containing phosphotransmitter 1)
- AOC1 (allene oxide cyclase 1)
- AOS (allene oxide synthase)
- AT1G53540 (HSP20-like chaperones superfamily protein)
- AT1G66100 (Plant thionin)
- AT2G34810 (FAD-binding Berberine family protein)
- AT2G43530 (scorpion toxin-like knottin superfamily protein)
- AT4G26790 (GDSL-like Lipase/Acylhydrolase superfamily protein)
- AT4G33720 (CAP (Cysteine-rich secretory proteins, Antigen 5, and Pathogenesis-related 1 protein) superfamily protein)
- AT5G14920 (Gibberellin-regulated family protein)
- AT5G51440 (HSP20-like chaperones superfamily protein)
- BGL2 (beta-1,3-glucanase 2)
- CLH1 (chlorophyllase 1)
- COR15A (cold-regulated 15a)
- CORI3 (Tyrosine transaminase family protein)
- EBP (ethylene-responsive element binding protein)
- ESP
- GASA6 (Gibberellin-regulated family protein)
- JMT (jasmonic acid carboxyl methyltransferase)
- LOX2 (lipoxygenase 2)
- MBP1 (myrosinase-binding protein 1)
- MLO4 (Seven transmembrane MLO family protein)
- MYB47 (myb domain protein 47)
- PCC1 (pathogen and circadian controlled 1)
- PDF1.4 (defensin-like protein)
- PLA2A (phospholipase A 2A)
- PRB1 (basic pathogenesis-related protein 1)
- PUB19 (ARM repeat superfamily protein)
- THI2.1 (thionin 2.1)
- UBC17 (ubiquitin-conjugating enzyme 17)
- VSP1 (vegetative storage protein 1)

Up-significant changes of gene expression in the ein2 mutant-Hormone-related genes (Table S1 PubmedID:19513806)

Set: CHENG_EIN2-MUTANT-HORMONE_UP
Although abscisic acid (ABA) and ethylene have antagonistic functions in the control of plant growth and development, including seed germination and early seedling development, it remains unknown whether a convergent point exists between these two signaling pathways or whether they operate in parallel in Arabidopsis thaliana. To eluciDate this issue, four ethylene mutants, ctr1, ein2, ein3, and ein6, were crossed with aba2 (also known as gin1-3) to generate double mutants. Genetic epistasis analysis revealed that all of the resulting double mutants displayed aba2 mutant phenotypes with a small plant size and wiltiness when grown in soil or on agar plates. Further ethylene sensitivity or triple response analyses demonstrated that these double mutants also retained the ctr1 or ein mutant phenotypes, showing ethylene constitutive triple and insensitive responses, respectively. Our current Data therefore demonstrate that ABA and ethylene act in parallel, at least in primary signal transduction pathways. Moreover, by microarray analysis we found that an ACC oxidase (ACO) was significantly upregulated in the aba2 mutant, whereas the 9-CIS-EPOXYCAROTENOID DIOXYGENASE 3 (NCED3) gene in ein2 was upregulated, and both the ABSCISIC ACID INSENSITIVE1 (ABI1) and cytochrome P450, family 707, subfamily A, polypeptide 2 (CYP707A2) genes in etr1-1 were downregulated. These Data further suggest that ABA and ethylene may control the hormonal biosynthesis, catabolism, or signaling of each other to enhance their antagonistic effects upon seed germination and early seedling growth
Authors: Liming Lai and Xijin Ge
Collection: Literature
